# T-box(Thr) regulon

Organism: Bacillus pumilus SAFR-032
Source: RegPrecise 3
Regulator type: RNA regulatory element
Size: 2 genes in 2 operons
Method: comparative genomics reconstruction; positions are relative to the first gene's start codon

Regulated operons:
- thrS. Element: AGAGACCGTATTGAT... at -294 (score 94.5). Genes: thrS (BPUM_2539): Threonyl-tRNA synthetase (EC 6.1.1.3).
- thrZ. Element: TCATTGCTTTGAAAA... at -266 (score 99.1). Genes: thrZ (BPUM_0761): Threonyl-tRNA synthetase (EC 6.1.1.3).

Biological process: Amino acid metabolism
Effector: Thr-tRNA
Regulator family: RF00230
Regulog: T-box(Thr) - Bacillales
